BLTP3A (UHRF1 binding protein 1)
Signalling relations curated in SPIKE. Organism: Homo sapiens.

Interacts with: DNMT1 [PMID 17934516]